indole carboxyl thiazole (cpd27287) in ModelSEED biochemistry

formula C12H7N2O2S, charge -1, mass 244.0; SMILES O=C([O-])c1csc(-c2c[nH]c3ccccc23)n1; InChIKey FTPLYXUNUZSEFQ-UHFFFAOYSA-M

MetaCyc INDOLE-CARBOXYL-THIAZOLE

Formed in:
- NADP + 2-(indole-3-yl)-4,5-dihydro-1,3-thiazole-4-carboxylic acid <=> NADPH + H+ + indole carboxyl thiazole (rxn26508)
Consumed in:
- H+ + indole carboxyl thiazole => CO2 + 3-thiazol-2'-yl-indole (rxn26514)